GIPC1: pathway-derived functional interactions
Reactome functional interaction network. Organism: Homo sapiens.

- GIPC1 acts on [activation] FGF1, FGF10, FGF17, FGF20, FGF22, FGF23, FGF3, FGF4, FGF5, FGF6, FGF8, FGF9.
- GIPC1 acts on and is inhibited (-) by [activation, inhibition] FGFR1.
- GIPC1 is acted on by [activation] DNM1, DYNLT1.
- GIPC1 is acted on by [expression control] EP300.
- GIPC1 is functionally linked, without direction, to [same complex, same reaction, shared input] FGF2, TGFBR3.
- GIPC1 is functionally linked, without direction, to [same complex, shared input] BDNF, NGF, NTRK1, NTRK2, RGS19, SDC4, TGFB1, TGFB2.
- GIPC1 is inhibited by (-) [inhibition] ANOS1.